# AVPR2 (arginine vasopressin receptor 2)

Organism: Homo sapiens
Source: PhosphoSitePlus regulatory sites

Modified sites with a known effect (3):
- S362 phosphorylation: DESCTTAsSSLAKDT | function: intracellular localization | note: After receptor activation, phosphorylation of serines  362, 363, and 364 inhibits overall dephosphorylation of the internalized receptor, thereby inhibiting recycling of the receptor to the cell surface. | PMID 9482866
- S363 phosphorylation: ESCTTASsSLAKDTS | function: intracellular localization; receptor recycling, altered | note: After receptor activation, phosphorylation of serines  362, 363, and 364 inhibits overall dephosphorylation of the internalized receptor, thereby inhibiting recycling of the receptor to the cell surface. | PMID 11150299; 9482866
- S364 phosphorylation: SCTTASSsLAKDTSS | function: intracellular localization | note: After receptor activation, phosphorylation of serines  362, 363, and 364 inhibits overall dephosphorylation of the internalized receptor, thereby inhibiting recycling of the receptor to the cell surface. | PMID 9482866

Protein type: GPCR, family 1; Membrane protein, integral; Membrane protein, multi-pass; Receptor, GPCR; Transporter; Transporter, aquaporin family
UniProt: P30518
